Curated chemical-gene interactions, Comparative Toxicogenomics Database
Organism: Danio rerio

Effects on cell and tissue processes:
- [bisphenol AF affects amino acid metabolic process] which results in decreased abundance of the compound, in Tissues (PMID 36152365)
- [mefentrifluconazole affects lysine metabolic process] which affects the abundance of the compound, in Liver (PMID 34999168)
- [[Cadmium co-treated with [Polypropylenes results in increased abundance of Microplastics]] affects metabolic process] which results in decreased abundance of the compound, in Intestines (PMID 39288879)
- [[Cadmium co-treated with [Polyvinyl Chloride results in increased abundance of Microplastics]] affects metabolic process] which results in decreased abundance of the compound, in Intestines (PMID 39288879)
- [[Polypropylenes results in increased abundance of Microplastics] which affects metabolic process] which results in decreased abundance of the compound, in Intestines (PMID 39288879)
- [prothioconazole affects regulation of cellular amino acid metabolic process] which results in increased abundance of the compound, in Embryo, Nonmammalian (PMID 31574395)

Compound: Lysine (MeSH D008239)
